Automatic matches of the figure's words to Homo sapiens gene names (unchecked): TLR2, TLR3, TIRAP, IRF3

Caption: TLR structure and signaling. (A) Toll-like receptors and interleukin-1 receptors have a conserved cytoplasmic domain, that is known as the Toll/IL-1 R domain. The TIR domain is characterized by the presence of three highly homologous regions (known as boxes 1, 2 and 3). Despite the similarity of the cytoplasmic domains of these molecules, their extracellular regions differ markedly: TLRs have tandem repeats of leucine-rich regions (known as leucine rich repeats, LRR), whereas IL-1 Rs have three immunoglobulin (Ig)-like domains. (B) Stimulation of TLRs triggers the association of MyD88, which in turn recruits IRAK4, thereby allowing the association of IRAK1. IRAK4 then induces the phosphorylation of IRAK1. TRAF6 is also recruited to the receptor complex, by associating with phosphorylated IRAK1. Phosphorylated IRAK1 and TRAF6 then dissociate from the receptor and form a complex with TAK1, TAB1 and TAB2 at the plasma membrane (not shown), which induces the phosphorylation of TAB2 and TAK1. IRAK1 is degraded at the plasma membrane, and the remaining complex (consisting of TRAF6, TAK1, TAB1 and TAB2) translocates to the cytosol, where it associates with the ubiquitin ligases UBC13 and UEV1A. This leads to the ubiquitylation of TRAF6, which induces the activation of TAK1. TAK1, in turn, phosphorylates both MAP kinases and the IKK complex, which consists of IKK-α, IKK-β and IKK-γ (also known as IKK1, IKK2, NEMO, respectively). The IKK complex then phosphorylates IκB, which leads to its ubiquitylation and subsequent degradation. This allows NF-κB to translocate to the nucleus and induce the expression of its target genes. (C) The MyD88 dependent pathway is used by TLR1, TLR2, TLR4, TLR5, TLR6, TLR7 and TLR9. TIRAP, a second TIR-domain-containing adaptor protein, is involved in the MyD88-dependent signaling pathway through TLR2 and TLR4. By contrast, TLR3- and TLR4-mediated activation of interferon (IFN)-regulatory factor 3 (IRF3) and the induction of IFN-β occur in a MyD88-independent manner. As shown, a third TIR-domain-containing adaptor, TRIF, is essential for the MyD88-independent pathway through TLR3 and TLR4. TRAM, A fourth TIR-domain containing adaptor, is specific to the TLR4-mediated, MyD88-independent/TRIF-dependent pathway. TRIF mediates the activation of the non-canonical IKKs, IKK-ε and TBK1, as well as MAP kinase. Note TLR3 is predominately located within endosomes (not illustrated). (Modified from Akira S, Takeda K. Toll like receptor signalling. Nat Rev Immunol 2004: 7; 499–511)
Paper: THE EMERGING ROLE OF INNATE IMMUNITY IN THE HEART AND VASCULAR SYSTEM: FOR WHOM THE CELL TOLLS. Douglas L. Mann. Circ Res. ;108(9):1133-1145. PMC3084988, F2
Pathway figure: TLR structure and signaling
